MNXR134706: reaction in the MetaNetX namespace

Reaction: dTDP (MNXM152) + urdamycin A (MNXM741437) = dTDP-beta-D-olivose (MNXM5729) + Urdamycin G (MNXM6469)
Not balanced or not checked.
Compounds:
- dTDP (MNXM152; chebi:58369), C10H13N2O11P2, charge -3, SMILES CC1=CN([C@H]2C[C@H](O)[C@@H](COP(=O)([O-])OP(=O)([O-])[O-])O2)C(=O)NC1=O
- urdamycin A (MNXM741437; chebi:32279), C43H56O17, charge 0, SMILES C[C@@H]1O[C@@H](O[C@@H]2C[C@H](C3=CC=C4C(=O)C5=C(C=C[C@]6(O)C[C@@](C)(O)CC(=O)[C@]56O[C@H]5CC[C@H](O)[C@H](C)O5)C(=O)C4=C3O)O[C@H](C)[C@H]2O)CC[C@@H]1O[C@H]1C[C@@H](O)[C@H](O)[C@@H](C)O1
- dTDP-beta-D-olivose (MNXM5729; seedM:cpd09196)
- Urdamycin G (MNXM6469; chebi:32282), C37H46O14, charge 0, SMILES C[C@@H]1O[C@@H](O[C@@H]2C[C@H](C3=CC=C4C(=O)C5=C(C=C[C@]6(O)C[C@@](C)(O)CC(=O)[C@]56O[C@H]5CC[C@H](O)[C@H](C)O5)C(=O)C4=C3O)O[C@H](C)[C@H]2O)CC[C@@H]1O

The same reaction in each source database:
- ModelSEED rxn04503: Urdamycin G + dTDP-beta-D-olivose = dTDP + Urdamycin A
